Increased, Fatty acid influx
Key event 465, AOP-Wiki

Level of organisation: Cellular
Cell type: hepatocyte
Component: process fatty acid transport (GO:0015908), object fatty acid (CHEBI:35366), action increased
Upstream events: Up Regulation, CD36; peroxisome proliferator activated receptor promoter demethylation; Increase, Adipose lipolysis
Downstream events: Accumulation, Fatty acid; Increased, Triglyceride formation; Increase, Liver steatosis

Part of:
- AhR activation leading to hepatic steatosis (AOP 57, as key event)
- NR1I3 (CAR) suppression leading to hepatic steatosis (AOP 58, as key event)
- NR1I2 (Pregnane X Receptor, PXR)  activation leading to hepatic steatosis (AOP 60, as key event)
- Increased 11β-Hydroxysteroid dehydrogenase type 1 activity leading to MASLD progression via insulin resistance-associated mitochondrial dysfunction (AOP 624, as key event)
- Increased 11β-Hydroxysteroid dehydrogenase type 1 activity leading to MASLD progression via insulin resistance-associated oxidative stress (AOP 625, as key event)
- Increased 11β-Hydroxysteroid dehydrogenase type 1 activity leading to MASLD progression via insulin resistance-associated endoplasmic reticulum stress (AOP 626, as key event)